EC 5.6.1.1: microtubule-severing ATPase (BRENDA) (part 1 of 3)
Reaction: n ATP + n H2O + a microtubule = n ADP + n phosphate + (n+1) alpha/beta tubulin heterodimers
Class: Isomerases > Isomerases altering macromolecular conformation > Enzymes altering polypeptide conformation or assembly
Synonyms: katanin, microtubule-stimulated ATPase, p81-p60, mei-1, Sug1p, vertebrate katanin, P60, Pf15, adseverin, scinderin, microtubule-severing protein, DGL1, rice KTN1, spastin, SPG4, microtubule-severing AAA ATPase, MT-severing AAA ATPase, D-spastin, katanin p60, katanin p60 microtubule-severing protein, microtubule-severing ATPase, microtubule severing protein, microtubule-severing complex MEI-1/MEI-2 katanin, microtubule-severing complex katanin, MEI-1/MEI-2 katanin complex, MEI-1/MEI-2 complex, plant microtubule-severing protein, Arabidopsis thaliana katanin small subunit, AtKSS, SPAS-1, kinesin spindle protein, KSP, P60-katanin, P60-kananin, kananin, Drosophila katanin Dm-Kat60, Dm-Kat60, kp60-NTD, microtuble-severing AAA ATPase, spastin AAA domain, microtuble severing AAA ATPase spastin, microtuble-severing ATPase spastin, katanin p60 ATPase-containing subunit A1, KATANIN 1, Kat60, KATNAL1, p60 KAT1p, p60 katanin
BRENDA pathways: oxidative phosphorylation
KEGG pathways: Biosynthesis of secondary metabolites; Purine metabolism
MetaCyc pathways: ATP biosynthesis

Protein in Homo sapiens: human [Hartman 1998, Lohret 1998, Ahmad 1999, Quarmby 2000]; KATNA1 (O75449) (KATNA1 (O75449): human; KATNA1 (O75449): human cell lines MSU1.1 and HeLa) [McNally 1998]; human; human cell lines MSU1.1 and HeLa [Lohret 1999]; recombinant enzyme expressed by baculoviral system [Buster 2002]; studied in [Evans 2005, Schickel 2006, Evans 2006, Luo 2008, White 2007, Pantakani 2008, Mannan 2006, Matsuno 2009, Lumb 2012, Eckert 2012, Taylor 2012]; SPAST (Q9UBP0) [Salinas 2005, Salinas 2007, Mancuso 2008, Connell 2009, Draberova 2011, Fan 2018]; KATNA1 (O75449) (catalytic p60 subunit) [Bailey 2015]; KATNAL1 (Q9BW62) (KATNAL1) [Nithianantham 2018]; KATNAL1 (Q9BW62) (catalytic p60 subunit) [Cheung 2016]
Reaction and mechanism in Homo sapiens: n ATP + n H2O + a microtubule = n ADP + n phosphate + (n+1) alpha/beta tubulin heterodimers (another member of the AAA-ATPase family, active in splitting microtubules into tubulin dimers in the centrosome) [Hartman 1998, Lohret 1998, McNally 1998, Lohret 1999, Ahmad 1999, Quarmby 2000]
Natural substrates and products in Homo sapiens: ATP + H2O -> ADP + phosphate [Hartman 1998, Lohret 1998, McNally 1998, Lohret 1999, Ahmad 1999, Quarmby 2000, Evans 2005, Salinas 2005, Schickel 2006, Evans 2006]; GTP + H2O -> GDP + phosphate [Hartman 1998, Lohret 1998, McNally 1998, Lohret 1999, Ahmad 1999, Quarmby 2000]; enzyme activity regulates the number of microtubule end in mitotic spindle, enzyme inhibition slows the rate of spindle microtubule disassembly [Buster 2002]; ATP + H2O => ADP + phosphate [Luo 2008, White 2007, Pantakani 2008, Salinas 2007, Mannan 2006]; ATP + H2O + microtubule -> ADP + phosphate + alpha/beta tubulin heterodimers (the enzyme plays important roles in various cellular events including axon regeneration, cytokinesis, and nuclear envelope sealing after mitosis) [Fan 2018]
Substrates and products in Homo sapiens: ATP + H2O -> ADP + phosphate (microtubule breakage requires ATP hydrolysis) [Lumb 2012]; ATP + H2O -> ADP + phosphate (fragmentation of microtubles) [Eckert 2012]; ATP + H2O + microtubule -> ADP + phosphate + alpha/beta tubulin heterodimers [Bailey 2015, Nithianantham 2018]; ATP + H2O + microtubule -> ADP + phosphate + alpha/beta tubulin heterodimers (in addition to the AAA domain, the microtubule-binding domain region of spastin is also involved in regulating ATPase activity) [Fan 2018]
Activators (+) in Homo sapiens: microtubule [Salinas 2005]; 3-[[3-(methylsulfanyl)phenyl]amino]-4-[4-(trifluoromethyl)phenyl]-1H-pyrrole-2,5-dione (accelerates KSP-catalyzed ATP hydrolysis in the absence of microtubules circa 10fold) [Luo 2008]
Inhibitors (-) in Homo sapiens: P-loop substituted mutant of katanin, K-A p60, is a dominant inhibitor of enzyme activity [Buster 2002]; 3-[[3-(methylsulfanyl)phenyl]amino]-4-[4-(trifluoromethyl)phenyl]-1H-pyrrole-2,5-dione (inhibits microtubule-stimulated ATP hydrolysis by KSP) [Luo 2008]; ispinesib (SB-715992) [Luo 2008]; 1-[3'-fluoro-4'-(trifluoromethyl)biphenyl-4-yl]methanamine [Matsuno 2009]; 2-(4-tert-butylphenyl)pyridine [Matsuno 2009]; 3'-fluoro-4'-(trifluoromethyl)biphenyl-4-amine [Matsuno 2009]; 3'-fluoro-4'-(trifluoromethyl)biphenyl-4-carbaldehyde [Matsuno 2009]; 3'-fluoro-4'-(trifluoromethyl)biphenyl-4-carbonitrile [Matsuno 2009]; 3'-fluoro-4'-(trifluoromethyl)biphenyl-4-ol [Matsuno 2009]; 3'-fluoro-4'-(trifluoromethyl)biphenyl-4-yl methyl sulfone [Matsuno 2009]; 3'-fluoro-4'-(trifluoromethyl)biphenyl-4-yl methyl sulfoxide [Matsuno 2009]; 3'-fluoro-N,N-dimethyl-4'-(trifluoromethyl)biphenyl-4-sulfonamide [Matsuno 2009]; 3'-fluoro-N-methyl-4'-(trifluoromethyl)biphenyl-4-sulfonamide [Matsuno 2009]; 3-(4-tert-butylphenyl)pyridine [Matsuno 2009]; 3-fluoro-4'-(methoxymethyl)-4-(trifluoromethyl)biphenyl [Matsuno 2009]; 4'-(ethylsulfonyl)-3-fluoro-4-(trifluoromethyl)biphenyl [Matsuno 2009]; 4'-(trifluoromethyl)biphenyl-4-carbonitrile [Matsuno 2009]; 4'-tert-butylbiphenyl-4-carbonitrile [Matsuno 2009]; 4-(2-tert-butylphenyl)pyridine [Matsuno 2009]; 4-(3-tert-butylphenyl)pyridine [Matsuno 2009]; 4-(4-tert-butylphenyl)pyridine [Matsuno 2009]; methyl 3'-fluoro-4'-(trifluoromethyl)biphenyl-4-carboxylate [Matsuno 2009]; N-[3'-fluoro-4'-(trifluoromethyl)biphenyl-4-yl]methanesulfonamide [Matsuno 2009]; N-[3'-fluoro-4'-(trifluoromethyl)biphenyl-4-yl]sulfamide [Matsuno 2009]; N-[5-[3-fluoro-4-(trifluoromethyl)phenyl]pyridin-2-yl]sulfamide [Matsuno 2009]; N-[[3'-fluoro-4'-(trifluoromethyl)biphenyl-4-yl]methyl]sulfamide [Matsuno 2009]; PVZB1084 [Matsuno 2009]; PVZB1194 (inhibition only in presence of microtubules) [Matsuno 2009]; [3'-fluoro-4'-(trifluoromethyl)biphenyl-4-yl]methanol [Matsuno 2009]; 5'-adenylyl-beta,gamma-imidodiphosphate (purley competitive inhibitor) [Eckert 2012]; ATPgammaS (mixed inhibition of ATP turnover) [Eckert 2012]; tubulin (tubulin can inhibit severing activity by interfering with katanin binding to microtubules. The inhibition is mediated by the sequence of the tubulin and specifically depends on the carboxy-terminal tails. beta-Tubulin tails are the most effective at inhibiting severing, and detyrosinated alpha-tubulin tails are the least effective) [Bailey 2015]
Inhibitors (-) in Homo sapiens: spastin (the basal ATPase activity of spastin is negatively regulated by spastin concentration) [Fan 2018]; in solution, wild-type katanin is in an autoinhibited state in the presence or absence of nucleotide [Nithianantham 2018]
Ki in Homo sapiens: 0.0012 mM for 3-[[3-(methylsulfanyl)phenyl]amino]-4-[4-(trifluoromethyl)phenyl]-1H-pyrrole-2,5-dione (inhibition of the microtubule-stimulated ATP activity of the ispinesib resistant mutant KHC-L5) [Luo 2008]; 0.006 mM for 3-[[3-(methylsulfanyl)phenyl]amino]-4-[4-(trifluoromethyl)phenyl]-1H-pyrrole-2,5-dione (inhibition of the microtubule-stimulated ATP activity) [Luo 2008]; 0.11 mM for ATPgammaS (pH 6.8, temperature not specified in the publication) [Eckert 2012]
IC50 in Homo sapiens: for 3'-fluoro-N,N-dimethyl-4'-(trifluoromethyl)biphenyl-4-sulfonamide (value above 0.02 mM) [Matsuno 2009]; for 4'-(ethylsulfonyl)-3-fluoro-4-(trifluoromethyl)biphenyl (value above 0.02 mM) [Matsuno 2009]; for 4-(2-tert-butylphenyl)pyridine (value above 0.02 mM) [Matsuno 2009]; for methyl 3'-fluoro-4'-(trifluoromethyl)biphenyl-4-carboxylate (value above 0.02 mM) [Matsuno 2009]; for 2-(4-tert-butylphenyl)pyridine (value above 0.02 mM) [Matsuno 2009]; for 1-[3'-fluoro-4'-(trifluoromethyl)biphenyl-4-yl]methanamine (value above 0.02 mM) [Matsuno 2009]; 0.00002 mM for N-[3'-fluoro-4'-(trifluoromethyl)biphenyl-4-yl]sulfamide [Matsuno 2009]; 0.00004 mM for N-[5-[3-fluoro-4-(trifluoromethyl)phenyl]pyridin-2-yl]sulfamide [Matsuno 2009]; 0.00012 mM for PVZB1194 [Matsuno 2009]; 0.00042 mM for 4-(3-tert-butylphenyl)pyridine [Matsuno 2009]; 0.0007 mM for PVZB1084 [Matsuno 2009]; 0.00086 mM for 3'-fluoro-4'-(trifluoromethyl)biphenyl-4-yl methyl sulfone [Matsuno 2009]; 0.001 mM for 4-(4-tert-butylphenyl)pyridine [Matsuno 2009]; 0.0014 mM for 3'-fluoro-4'-(trifluoromethyl)biphenyl-4-carbonitrile [Matsuno 2009]; 0.00147 mM for 3'-fluoro-4'-(trifluoromethyl)biphenyl-4-carbaldehyde [Matsuno 2009]; 0.00147 mM for 4'-tert-butylbiphenyl-4-carbonitrile [Matsuno 2009]; 0.00214 mM for 3'-fluoro-4'-(trifluoromethyl)biphenyl-4-ol [Matsuno 2009]; 0.00247 mM for 3'-fluoro-4'-(trifluoromethyl)biphenyl-4-amine [Matsuno 2009]; 0.00278 mM for N-[3'-fluoro-4'-(trifluoromethyl)biphenyl-4-yl]methanesulfonamide [Matsuno 2009]; 0.00306 mM for N-[[3'-fluoro-4'-(trifluoromethyl)biphenyl-4-yl]methyl]sulfamide [Matsuno 2009]; 0.00363 mM for [3'-fluoro-4'-(trifluoromethyl)biphenyl-4-yl]methanol [Matsuno 2009]; 0.0037 mM for 3'-fluoro-4'-(trifluoromethyl)biphenyl-4-yl methyl sulfoxide [Matsuno 2009]; 0.00461 mM for 3'-fluoro-N-methyl-4'-(trifluoromethyl)biphenyl-4-sulfonamide [Matsuno 2009]; 0.00549 mM for 4'-(trifluoromethyl)biphenyl-4-carbonitrile [Matsuno 2009]; 0.0068 mM for 3-(4-tert-butylphenyl)pyridine [Matsuno 2009]; 0.00714 mM for 3-fluoro-4'-(methoxymethyl)-4-(trifluoromethyl)biphenyl [Matsuno 2009]
KM in Homo sapiens: 0.27 mM for ATP [Evans 2005]; 0.014 mM for ATP (KSP + microtubules) [Luo 2008]; 0.03 mM for ATP (microtubule-free KSP) [Luo 2008]; 0.046 mM for ATP (microtubule-free KSP + 50 microM KSPA-1) [Luo 2008]; 0.103 mM for ATP (KSP + microtubules + 30 microM KSPA-1) [Luo 2008]; 0.45 mM for ATP (full-length spastin) [White 2007]; 2.2 mM for ATP (mutant DELTA1-227) [White 2007]; 1.497 mM for ATP [Pantakani 2008]; 0.16 mM for ATP (DELTA1-226, basal turnover, pH 6.8, temperature not specified in the publication) [Eckert 2012]
kcat in Homo sapiens: 0.2 s-1 for ATP (microtubule-free KSP) [Luo 2008]; 1.4 s-1 for ATP (microtubule-free KSP + 50 microM KSPA-1) [Luo 2008]; 4.4 s-1 for ATP (KSP + microtubules + 30 microM KSPA-1) [Luo 2008]; 13 s-1 for ATP (KSP + microtubules) [Luo 2008]; 0.78 s-1 for ATP (DELTA1-226, basal turnover, pH 6.8, temperature not specified in the publication) [Eckert 2012]; 3.83 s-1 for ATP (DELTA1-226, microtuble activated turnover, pH 6.8, temperature not specified in the publication) [Eckert 2012]
Specific activity in Homo sapiens: 0.000045 µmol/min/mg (His6-spastin) [Salinas 2005]; 0.000046 µmol/min/mg (GST-spastin) [Salinas 2005]
Function in Homo sapiens: malfunction (mutations identified as a major cause of a genetic neurodegenerative condition termed hereditary spastic paraplegia) [Lumb 2012]; physiological function (important for motoneuron integrity) [Eckert 2012]; physiological function (functional experiments indicate that spastin depletion results in reduced cell motility and higher cell proliferation of glioblastoma cell line T98G cells) [Draberova 2011]; malfunction (point mutations or exon deletions in the microtubule-severing ATPase, spastin, are responsible for approximately 40% of cases of autosomal dominant hereditary spastic paraplegia) [Taylor 2012]; physiological function (the enzyme plays important roles in various cellular events including axon regeneration, cytokinesis, and nuclear envelope sealing after mitosis) [Fan 2018]; physiological function (Katanin A subunit catalyzes the microtubule-severing activity during mitosis. It likely coordinates with KATNB1 to perform this function. KATNBL1 is a regulator of mammalian Katanin microtubule-severing) [Cheung 2016]
Expression in Homo sapiens: up-regulated (expression and cellular distribution are increased in neoplastic glial phenotypes, especially in glioblastoma) [Draberova 2011]
Localisation in Homo sapiens: centrosome [Hartman 1998, Lohret 1998, McNally 1998]; microtubule [Evans 2005]; endosome [Schickel 2006]; nucleus [Schickel 2006, Salinas 2007, Mannan 2006]; cytoplasm (short isoform, lacks putative transmembrane motif) [Pantakani 2008]; nucleus (short isoform, lacks putative transmembrane motif) [Pantakani 2008]; cytoplasm [Salinas 2007, Mannan 2006]; membrane [Salinas 2007]; cytoplasmic vesicle [Mannan 2006]; synapse (synaptic terminal of neutrons) [Mannan 2006]; endoplasmic reticulum (full-length isoform) [Connell 2009]; endosome (short isoform) [Connell 2009]
Source tissue in Homo sapiens: brain [Hartman 1998, McNally 1998]; fibroblast [Hartman 1998, McNally 1998, Ahmad 1999, Quarmby 2000]; hippocampus [Hartman 1998]; epithelium [McNally 1998, Quarmby 2000]; neuron [McNally 1998]; HEK293 cell [Salinas 2005]; HeLa cell [Salinas 2005, Evans 2006, Matsuno 2009, Mancuso 2008, Connell 2009]; SH-SY5Y cell [Salinas 2005, Mancuso 2008]; HEp-2 cell [Schickel 2006]; leukocyte [Mannan 2006]; HEK-293 cell [Mancuso 2008]; motoneuron [Mancuso 2008]; glioblastoma cell line [Draberova 2011]
Variants in Homo sapiens: E442Q (mutant, no significant enzymatic activity) [Evans 2005]; K388A (mutant, no significant enzymatic activity) [Evans 2005]; K388R (disease-associated mutation, no significant enzymatic activity) [Evans 2005]; N386K (disease-associated mutation, no significant enzymatic activity) [Evans 2005]; R499C (disease-associated mutation, no significant enzymatic activity) [Evans 2005]; 406-415del (localizes as wild type, but lacks microtubule severing activity) [Schickel 2006]; I406V (mutant resembles wild type) [Schickel 2006]; K388R (difference in localization and ability to sever microtubules) [Schickel 2006]; Delta1-132 (YFP-spastin mutant, amino acids 1-132 deleted) [Evans 2006]; Delta116-194 (YFP-spastin mutant, amino acids 116-194 deleted) [Evans 2006]; Delta195-227 (YFP-spastin mutant, amino acids 195-227 deleted) [Evans 2006]; 1-279STOP (deletion mutant, no severing of microtubules, no binding of microtubules) [White 2007]; 1-328STOP (deletion mutant, no severing of microtubules, but binding of microtubules) [White 2007]; DELTA1-227 (deletion mutant, severs microtubules, binds microtubules) [White 2007]; DELTAMTBD (deletion mutant lacking aa 1-227 and 270-328, neither binds nor severs microtubules) [White 2007]; E442Q (mutant harboring a canonical Walker B motif point mutation, predicted to bind but not hydrolyze ATP) [White 2007]; fragment 227-279 (fragment consisting of aa 227-279, no severing of microtubules, no binding of microtubules) [White 2007]; fragment 227-328 (fragment consisting of aa 227-328, no severing of microtubules, but binding of microtubules) [White 2007]; E442Q (missense mutation) [Pantakani 2008]; R499C (missense mutation) [Pantakani 2008]; spastin-DELTAAAA (spastin variant without AAA ATPase domain) [Mannan 2006]; spastin-DELTACT (C-terminal spastin deletion mutant, aa 398-583 deleted) [Mannan 2006]; spastin-DELTAexon4 (spastin variant without exon4) [Mannan 2006]; spastin-DELTANT (N-terminal spastin deletion mutant, aa 1-300 deleted) [Mannan 2006]; P45Q (leading to an early onset severe form of hereditary spastic paraplegia when present in heterozygosity with a mutant allele) [Mancuso 2008]; S44L (leading to an early onset severe form of hereditary spastic paraplegia when present in heterozygosity with a mutant allele) [Mancuso 2008]; K388R (ATPase defective spastin) [Connell 2009]; DELTA1-226 (full severing activity) [Eckert 2012]; E442Q (no ATP turnover detectable, coassembled with wild type subunits) [Eckert 2012]
Variants in Homo sapiens: E442Q (residue of Walker B motif, hydrolysis deficient mutant, amino acid residues 228-616) [Taylor 2012]; E356A (the basal ATPase activity is severely compromised to undetectable levels) [Fan 2018]; E442Q (neutralization of the positive charges in the microtubule-binding domain (MTBD) of spastin, resulting in the spastin-allA mutant, dramatically decreases the ATPase activity at low concentration, although the ATP-hydrolyzing potential is not affected. The ATP-hydrolyzing activity of spastin-allA is stimulated to varying levels by the ATPase-deficient E442Q mutant, depending on whether the microtubule-binding domain is intact) [Fan 2018]; G370R (the basal ATPase activity is severely compromised to about 30%) [Fan 2018]; R562Q (the basal ATPase activity is severely compromised to undetectable levels) [Fan 2018]; E308Q (inactive mutant enzyme) [Nithianantham 2018]
Subunits in Homo sapiens: hexamer (assembles into a hexamer in the presence of ATP) [White 2007]; hexamer [Pantakani 2008]; homohexamer [Lumb 2012]; hexamer (hexameric ring, allosteric interaction) [Eckert 2012]; hexamer (full length protein, hexameric ring, sedimentation velocity and gel filtration assays) [Taylor 2012]; heterotetramer (heterotetramer of KATNAL1/B1 (an ATPase associated with diverse cellular activities) and the regulatory subunit con80. It does not assemble beyond a dimer of heterodimers (heterotetramer), even at concentrations up to 0.05 mM) [Nithianantham 2018]
Molecular weight in Homo sapiens: 60000 Da [Lohret 1998]; 95000 Da (GST-spastin analyzed on a 12%-PAG) [Evans 2005]; 54400 Da (spastin isoform: splice variant lacking exon 4, 2nd ATG, predicted molecular weight of the isoform tagged with His6) [Salinas 2005]; 58000 Da (spastin isoform: 2nd ATG, predicted molecular weight of the isoform tagged with His6) [Salinas 2005]; 62200 Da (spastin isoform: 1st ATG, predicted molecular weight of the isoform tagged with His6) [Salinas 2005]; 63600 Da (spastin isoform: splice variant lacking exon 4, 1st ATG, predicted molecular weight of the isoform tagged with His6) [Salinas 2005]; 44000 Da (full-length spastin without tag, determined by SDS-PAGE) [White 2007]; 69000 Da (GST-spastin, determined by SDS-PAGE) [White 2007]; 88000 Da (monomer, GST-spastin, determined by gel filtration analysis and Western blotting) [Pantakani 2008]; 350000 Da (hexamer, GST-free spastin, determined by gel filtration analysis and Western blotting) [Pantakani 2008]; 530000 Da (hexamer, GST-spastin, determined by gel filtration analysis and Western blotting) [Pantakani 2008]; 54400 Da (isoform, second ATG, - exon 4) [Salinas 2007]; 58000 Da (isoform, second ATG, + exon 4) [Salinas 2007]; 63600 Da (isoform, first ATG, - exon 4) [Salinas 2007]; 67200 Da (isoform, first ATG, + exon 4) [Salinas 2007]; 60000 Da (SDS-PAGE, 1 isoform) [Mancuso 2008]
pH optimum in Homo sapiens: 7.5 (ATPase activity assay) [Pantakani 2008]
Temperature optimum in Homo sapiens: 37 °C (ATPase acitvity assay) [Evans 2005]; 37 °C (microtubule-binding assay) [Evans 2005]; 37 °C (microtubule-severing assay) [Evans 2005]; 37 °C (ATPase assay) [Salinas 2005]; 25 °C (microtubule severing assay) [Evans 2006]; 37 °C (ATPase activity assay) [Pantakani 2008]
Crystal structure in Homo sapiens: hanging drop method, the N-terminal residues (about 10000 Da) are clipped off during time of crystal formation (5-7 days) [Taylor 2012]; crystals of spastin are grown using the vapor diffusion method at 20°C [Fan 2018]; hanging-drop method at 20°C, crystal structure of KATNAL1 AAA ATPase in the nucleotide-free state reveals a monomer [Nithianantham 2018]
Cloning in Homo sapiens: human katanin cloned and expressed in Escherichia coli [Lohret 1998]; human cDNA PCR amplified [McNally 1998]; expressed in NIH-3T3 cells [Evans 2005]; spastin cDNA was cloned into pGEX6p-3 for production of recombinant protein in Escherichia coli or into pEYFP-C1 [Evans 2005]; into pQE30 vector, His-tag, and pGEX 4T3, GST-fusion, for expression in Escherichia coli [Salinas 2005]; coding sequence of spastin fused N-terminally to EGFP (pEGFP-N3 vector) [Schickel 2006]; human spastin was cloned into the pGBK-T7 plasmid for yeast two-hybrid screening [Evans 2006]; the motor domain of wild-type KSP monomer, aa 1-360, is expressed in Escherichia coli BL21DE3 cells [Luo 2008]; into the pGEX-6P-3 vector for expression in Escherichia coli BL21-CodonPlus DE3-RIPL cells [White 2007]; the human short isoform of spastin initiating from the alternative start codon is amplified by PCR and cloned into the pET41a vector for expression in Escherichia coli BL21DE3 cells [Pantakani 2008]; spastin cDNA is cloned into the pGEMT easy vector, for generating a bait construct for yeast two-hybrid analysis, the excised spastin fragment is cloned into the pGBKT7 vector, for expression analysis in mammalian cells, the fragment is cloned into the pCS2-myc and pEGFP-C1 vectors [Mannan 2006]; His tagged variants and GST fusions expressed in Escherichia coli BL21 (RIL) [Eckert 2012]; expressed in 293T HEK cells [Draberova 2011]; GST fusion of amino acid residues 228-616 containing the E442Q mutation (42500 Da for the 389 amino acid residues construct (amino acid residues 228-616)), expressed in Escherichia coli BL21-CodonPlus (DE3)-RIPL [Taylor 2012]; expression in Escherichia coli BL21 [Nithianantham 2018]
Purification in Homo sapiens: purification of recombinant protein using a glutathione-sepharose column, removing of the GST moiety with precision protease [Evans 2005, Evans 2006]; Ni-NTA column, glutathione-agarose beads [Salinas 2005]; using Ni-NTA agarose affinity chromatography [Luo 2008]; using a glutathione-Sepharose column, cleavage of the GST moiety with PreScission Protease [White 2007]; using a glutathione-agarose column, the glutathione-S-transferase moiety is cleaved with thrombin [Pantakani 2008]; GSH-Sepharose affinity chromatography, ion exchange chromatography, cleavage with precission protease, GSH-Sepharose affinity chromatography and gel filtration [Eckert 2012]; GSTrap column chromatography, GST tag cleaved with PreScission Protease, GST-Sepharose chromatography, gel filtration [Taylor 2012]
Application in Homo sapiens: medicine (mutations cause an autosomal dominant form of hereditary spastic paraplegia) [Evans 2005]; medicine (the most frequently mutated gene causing autosomal dominant hereditary spastic paraplegias is SPG4, which encodes spastin) [Salinas 2005]; medicine (a major fraction of autosomal dominant cases of hereditary spastic paraplegia (HSP) is caused by mutations in SPG4 encoding spastin) [Schickel 2006, Evans 2006]; medicine (KSPA-1 inhibits the proliferation of tumor cells) [Luo 2008]; medicine (spastin is mutated in the neurodegenerative disease hereditary spastic paraplegia) [White 2007]; medicine (spastin is frequently mutated in hereditary spastic paraplegia) [Pantakani 2008]; medicine (spg4, the gene encoding for spastin, is mutated in around 40% of cases of autosomal dominant hereditary spastic paraplegia) [Salinas 2007]; medicine (spastin is the most commonly mutated protein in hereditary spastic paraplegia) [Mannan 2006]
Names used in Homo sapiens: vertebrate katanin [McNally 1998]; spastin [Evans 2005, Salinas 2005, Schickel 2006, Evans 2006, White 2007, Pantakani 2008, Salinas 2007, Mannan 2006, Mancuso 2008, Eckert 2012, Fan 2018]; SPG4 [Evans 2005, Mancuso 2008]; microtubule-severing AAA ATPase [Evans 2006]; MT-severing AAA ATPase [Evans 2006]; kinesin spindle protein [Luo 2008, Matsuno 2009]; KSP [Luo 2008]; microtubule-severing ATPase [White 2007, Mancuso 2008]; microtubule-severing protein [Connell 2009]; spastin (2 isoforms: full-length isoform and short isoform) [Connell 2009]; microtuble severing AAA ATPase spastin [Lumb 2012]; microtuble-severing AAA ATPase [Eckert 2012]; microtuble-severing ATPase spastin [Draberova 2011]; spastin AAA domain [Taylor 2012]; katanin [Bailey 2015]; KATNAL1 [Nithianantham 2018, Cheung 2016]

References:
[Hartman 1998] Hartman, J.J.; Mahr, J.; McNally, K.; Okawa, K.; Iwamatsu, A.; Thomas, S.; Cheesman, S.; Heuser, J.; Vale, R.D.; McNally, F.J. Katanin, a microtubule-severing protein, is a novel AAA ATPase that targets to the centrosome using a WD40-containing subunit (1998), Cell, 93, 277-287.
[Lohret 1998] Lohret, T.A.; McNally, F.J.; Quarmby, L.M. A role for katanin-mediated axonemal severing during Chlamydomonas deflagellation (1998), Mol. Biol., 9, 1195-1207.
[McNally 1998] McNally, F.J.; Thomas, S. Katanin is responsible for the M-phase microtubule-severing activity in Xenopus eggs (1998), Mol. Biol., 9, 1847-1861.
[Lohret 1999] Lohret, T.A.; Zhao, L.; Quarmby, L.M. Cloning of Chlamydomonas p60 katanin and localization to the site of outer doublet severing during deflagellation (1999), Cell Motil. Cytoskeleton, 43, 221-231.
[Ahmad 1999] Ahmad, F.J.; Yu, W.; McNally, F.J.; Baas, P.W. An essential role for katanin in severing microtubules in the neuron (1999), J. Cell Biol., 145, 305-315.
[Quarmby 2000] Quarmby, L. Cellular Samurai: katanin and the severing of microtubules (2000), J. Cell Sci., 113, 2821-2827.
[Buster 2002] Buster, D.; McNally, K.; McNally, F.J. Katanin inhibition prevents the redistribution of gamma-tubulin at mitosis (2002), J. Cell Sci., 115, 1083-1092.
[Evans 2005] Evans, K.J.; Gomes, E.R.; Reisenweber, S.M.; Gundersen, G.G.; Lauring, B.P. Linking axonal degeneration to microtubule remodeling by Spastin-mediated microtubule severing (2005), J. Cell Biol., 168, 599-606.
[Salinas 2005] Salinas, S.; Carazo-Salas, R.E.; Proukakis, C.; Cooper, J.M.; Weston, A.E.; Schiavo, G.; Warner, T.T. Human spastin has multiple microtubule-related functions (2005), J. Neurochem., 95, 1411-1420.
[Schickel 2006] Schickel, J.; Beetz, C.; Froemmel, C.; Heide, G.; Sasse, A.; Hemmerich, P.; Deufel, T. Unexpected pathogenic mechanism of a novel mutation in the coding sequence of SPG4 (spastin) (2006), Neurology, 66, 421-423.
[Evans 2006] Evans, K.; Keller, C.; Pavur, K.; Glasgow, K.; Conn, B.; Lauring, B. Interaction of two hereditary spastic paraplegia gene products, spastin and atlastin, suggests a common pathway for axonal maintenance (2006), Proc. Natl. Acad. Sci. USA, 103, 10666-10671.
[Luo 2008] Luo, L.; Carson, J.D.; Molnar, K.S.; Tuske, S.J.; Coales, S.J.; Hamuro, Y.; Sung, C.M.; Sudakin, V.; Auger, K.R.; Dhanak, D.; Jackson, J.R.; Huang, P.S.; Tummino, P.J.; Copeland, R.A. Conformation-dependent ligand regulation of ATP hydrolysis by human KSP - activation of basal hydrolysis and inhibition of microtubule-stimulated hydrolysis by a single, small molecule modulator (2008), J. Am. Chem. Soc., 130, 7584-7591.
[White 2007] White, S.R.; Evans, K.J.; Lary, J.; Cole, J.L.; Lauring, B. Recognition of C-terminal amino acids in tubulin by pore loops in Spastin is important for microtubule severing (2007), J. Cell Biol., 176, 995-1005.
[Pantakani 2008] Pantakani, D.V.; Swapna, L.S.; Srinivasan, N.; Mannan, A.U. Spastin oligomerizes into a hexamer and the mutant spastin (E442Q) redistribute the wild-type spastin into filamentous microtubule (2008), J. Neurochem., 106, 613-624.
[Salinas 2007] Salinas, S.; Carazo-Salas, R.E.; Proukakis, C.; Schiavo, G.; Warner, T.T. Spastin and microtubules - Functions in health and disease (2007), J. Neurosci. Res., 85, 2778-2782.
[Mannan 2006] Mannan, A.U.; Boehm, J.; Sauter, S.M.; Rauber, A.; Byrne, P.C.; Neesen, J.; Engel, W. Spastin, the most commonly mutated protein in hereditary spastic paraplegia interacts with Reticulon 1 an endoplasmic reticulum protein (2006), Neurogenetics, 7, 93-103.
[Matsuno 2009] Matsuno, K.; Sawada, J.; Sugimoto, M.; Ogo, N.; Asai, A. Bis(hetero)aryl derivatives as unique kinesin spindle protein inhibitors (2009), Bioorg. Med. Chem. Lett., 19, 1058-1061.
[Mancuso 2008] Mancuso, G.; Rugarli, E.I. A cryptic promoter in the first exon of the SPG4 gene directs the synthesis of the 60-kDa spastin isoform (2008), BMC Biol., 6, 31.
[Connell 2009] Connell, J.W.; Lindon, C.; Luzio, J.P.; Reid, E. Spastin couples microtubule severing to membrane traffic in completion of cytokinesis and secretion (2009), Traffic, 10, 42-56.
[Lumb 2012] Lumb, J.H.; Connell, J.W.; Allison, R.; Reid, E. The AAA ATPase spastin links microtubule severing to membrane modelling (2012), Biochim. Biophys. Acta, 1823, 192-197.
[Eckert 2012] Eckert, T.; Link, S.; Le, D.T.; Sobczak, J.P.; Gieseke, A.; Richter, K.; Woehlke, G. Subunit interactions and cooperativity in the microtubule-severing AAA ATPase spastin (2012), J. Biol. Chem., 287, 26278-26290.
[Draberova 2011] Draberova, E.; Vinopal, S.; Morfini, G.; Liu, P.S.; Sladkova, V.; Sulimenko, T.; Burns, M.R.; Solowska, J.; Kulandaivel, K.; de Chadarevian, J.P.; Legido, A.; Moerk, S.J.; Janacek, J.; Baas, P.W.; Draber, P.; Katsetos, C.D. Microtubule-severing ATPase spastin in glioblastoma: increased expression in human glioblastoma cell lines and inverse roles in cell motility and proliferation (2011), J. Neuropathol. Exp. Neurol., 70, 811-826.
[Taylor 2012] Taylor, J.; White, S.; Lauring, B.; Kull, F. Crystal structure of the human spastin AAA domain (2012), J. Struct. Biol., 179, 133-137.
[Bailey 2015] Bailey, M.E.; Sackett, D.L.; Ross, J.L. Katanin severing and binding microtubules are inhibited by tubulin carboxy tails (2015), Biophys. J., 109, 2546-2561 .
[Fan 2018] Fan, X.; Lin, Z.; Fan, G.; Lu, J.; Hou, Y.; Habai, G.; Sun, L.; Yu, P.; Shen, Y.; Wen, M.; Wang, C. The AAA protein spastin possesses two levels of basal ATPase activity (2018), FEBS Lett., 592, 1625-1633 .
[Nithianantham 2018] Nithianantham, S.; McNally, F.J.; Al-Bassam, J. Structural basis for disassembly of katanin heterododecamers (2018), J. Biol. Chem., 293, 10590-10605 .
[Cheung 2016] Cheung, K.; Senese, S.; Kuang, J.; Bui, N.; Ongpipattanakul, C.; Gholkar, A.; Cohn, W.; Capri, J.; Whitelegge, J.P.; Torres, J.Z. Proteomic analysis of the mammalian Katanin family of microtubule-severing enzymes defines Katanin p80 subunit B-like 1 (KATNBL1) as a regulator of mammalian Katanin microtubule-severing (2016), Mol. Cell. Proteomics, 15, 1658-1669 .